Models of the Reconstituted Self-Incompatibility Signaling Pathways in the Transgenic A
The ARC1 E3 Ligase Promotes Two Different Self-Pollen Avoidance Traits in Arabidopsis. Emily Indriolo, et al. Plant Cell. 2014 Apr;26(4):1525-1543. PMC4036569, F10

Models of the Reconstituted Self-Incompatibility Signaling Pathways in the Transgenic A. thaliana and Sha Ecotypes.(A) In A. thaliana, the basal pollen recognition response in the stigmatic papilla leads to activation of vesicle secretion and Exo70A1 is necessary for this (; ).(B) With self-pollination in the transgenic A. thaliana Sha lines, the binding of the pollen SCR ligand to the stigma SRK results in the activation of the self-pollen rejection pathway in the stigmatic papilla. SRK recruits ARC1, and ARC1 then targets Exo70A1 for ubiquitination. Ubiquitinated Exo70A1 is inhibited in its function in directed vesicle secretion (exocytosis), and exocytosis is blocked under the point of pollen contact; as a result, secretory vesicles are sent to the vacuole for degradation via autophagy (). Some pollen rejection can occur when only SCRb and SRKb are expressed (i.e., no ARC1) in the A. thaliana Sha ecotype, suggesting that an additional pathway downstream of SRK (?) may be activated to promote pollen rejection. This pathway appears to block exocytosis as vesicles were found to accumulate in the stigmatic papillar cytoplasm for these lines.(C) With self-pollination in the transgenic A. thaliana lines, there is one key pathway downstream of SRK, as when only SCRb and SRKb are expressed (i.e., no ARC1), pollen rejection does not occur. When SCRb-SRKb + ARC1 are expressed, a self-incompatible response is activated, but it is not as strong as that seen in the A. thaliana Sha ecotype, suggesting that another signaling step downstream of SRK is missing or has reduced activity. Perhaps the unknown factor has a role in the trafficking of and autophagosomes to the vacuole as this step appears to be impaired in the transgenic plants.
